PLEKHA5: innate immunity interactions
Curated in InnateDB. Organism: Homo sapiens.

PLEKHA5 interacts with ELAVL1 (physical association; PLEKHA5 rna). anti bait coimmunoprecipitation, epithelial cell, cervical cell line, PMID 19322201